MNXR160445: Omega-3 desaturase (16:1(9Z)/18:3(9Z,12Z,15Z))(PC sn-2)

Reaction: Phosphatidylcholine(16:1(9Z)/18:2(9Z,12Z)) (MNXM1093737) + 2 NADH (MNXM10) + 2 Ferricytochrome b5 (MNXM726596) + O2 (MNXM735438) = Phosphatidylcholine(16:1(9Z)/18:3(9Z,12Z,15Z)) (MNXM1093738) + 2 Ferrocytochrome b5 (MNXM726614) + 2 NAD(+) (MNXM8) + 2 H2O (WATER)
Not balanced or not checked.
Compounds:
- Phosphatidylcholine(16:1(9Z)/18:2(9Z,12Z)) (MNXM1093737; biggM:pc1619Z182n6)
- NADH (MNXM10; chebi:57945), C21H27N7O14P2, charge -2, SMILES NC(=O)C1=CN([C@@H]2O[C@H](COP(=O)([O-])OP(=O)([O-])OC[C@H]3O[C@@H](N4C=NC5=C4N=CN=C5N)[C@H](O)[C@@H]3O)[C@@H](O)[C@H]2O)C=CC1
- Ferricytochrome b5 (MNXM726596; biggM:ficytb5)
- O2 (MNXM735438; chebi:15379), O2, charge 0, SMILES O=O
- Phosphatidylcholine(16:1(9Z)/18:3(9Z,12Z,15Z)) (MNXM1093738; biggM:pc1619Z183n3)
- Ferrocytochrome b5 (MNXM726614; biggM:focytb5)
- NAD(+) (MNXM8; chebi:57540), C21H26N7O14P2, charge -1, SMILES NC(=O)C1=CC=C[N+]([C@@H]2O[C@H](COP(=O)([O-])OP(=O)([O-])OC[C@H]3O[C@@H](N4C=NC5=C4N=CN=C5N)[C@H](O)[C@@H]3O)[C@@H](O)[C@H]2O)=C1
- H2O (WATER; mnx:WATER), H2O, charge 0, SMILES [H]O[H]

The same reaction in each source database:
- BiGG PCW3DS_HDE_ALNA_sn2_c (Omega-3 desaturase (16:1(9Z)/18:3(9Z,12Z,15Z))(PC sn-2)): 2 H2O H2O + 2 Nicotinamide adenine dinucleotide + 2 Ferrocytochrome b5 + Phosphatidylcholine(16:1(9Z)/18:3(9Z,12Z,15Z)) = 2 Nicotinamide adenine dinucleotide - reduced + O2 O2 + 2 Ferricytochrome b5 + Phosphatidylcholine(16:1(9Z)/18:2(9Z,12Z))
